THAP12
Organism: Homo sapiens
Identifier: O43422
Protein name: 52 kDa repressor of the inhibitor of the protein kinase

Regulation collected from pathway and interaction resources:
STK4 (Serine/threonine-protein kinase 4) acts on THAP12 [HINT, HPRD, PhosphoPoint, SPIKE; PMID 12384512, 24255178, 16189514]
EIF2AK2 (Interferon-induced, double-stranded RNA-activated protein kinase) acts on THAP12 [HPRD, PhosphoPoint; PMID 8576172]
FOXP3 (Forkhead box protein P3) regulates transcription of THAP12 [HTRIdb; PMID 20554955]
Binding partners, no direction known: ZNF526 [HINT, HuRI, IntAct; PMID 33961781, 32296183]

Intercellular roles and location: intracellular, transmembrane